Vector map for the pcDNA3
Protocols for Monitoring Unconventional Protein Secretion Using Luminescence and Trapping Approaches. Eloïse Néel, et al. Curr Protoc. 2026 Feb 16;6(2). PMC12908108, F3

Vector map for the pcDNA3.1‐GFP‐2A‐SBP‐HiBiT‐Tau construct used as an example in Support Protocol 1 to generate an SH‐SY5Y cell line stably expressing Tau. It encodes the reporter SBP‐HiBiT‐Tau co‐expressed with GFP, which serves as a marker of stable transfection, enabling fluorescence‐based sorting. A self‐cleaving 2A peptide enables co‐translational expression of GFP and SBP‐HiBiT‐Tau from a single plasmid. Similar constructs can be generated for a variety of cargo proteins secreted via either the conventional ER‐Golgi‐dependent pathway or UcPS pathways. Notably, a pcDNA3.1‐GFP‐2A‐SBP‐HiBiT‐GFP construct serves as a negative control for secretion. Vector map generated using SnapGene
